ModelSEED biochemistry: compounds

cholesteryl acetate (cpd45753): formula C29H48O2, charge 0, mass 428.697; SMILES CC(=O)O[C@H]1CC[C@@]2(C)C(=CC[C@H]3[C@@H]4CC[C@H]([C@H](C)CCCC(C)C)[C@@]4(C)CC[C@@H]32)C1; InChIKey XUGISPSHIFXEHZ-VEVYEIKRSA-N; synonyms (-)-cholesteryl acetate; (3beta)-cholest-5-en-3-ol acetate; (3beta)-cholest-5-en-3-yl acetate; 3-cholesteryl acetate; 3beta-acetoxycholest-5-ene; 5-cholesten-3beta-ol acetate; cholest-5-en-3beta-ol acetate; cholest-5-en-3beta-yl acetate; MetaCyc CPD-25875
cholesteryl pentanoate (cpd45755): formula C32H54O2, charge 0, mass 470.777; SMILES CCCCC(=O)O[C@H]1CC[C@@]2(C)C(=CC[C@H]3[C@@H]4CC[C@H]([C@H](C)CCCC(C)C)[C@@]4(C)CC[C@@H]32)C1; InChIKey RWTQCZGAMKTBRV-PTHRTHQKSA-N; synonyms cholesteryl valerate; MetaCyc CPD-21824; reaction: Cholesterol + Pentanoyl-CoA <=> CoA + cholesteryl pentanoate (rxn58986)
chaxamycin D (cpd45759): formula C36H45NO12, charge 0, mass 683.751; SMILES C=c1c2c3c4c(O)c(=C)c(c(O)c4c1O)NC(=O)/C=C\C=C\[C@H](C)[C@H](O)[C@@H](C)[C@@H](O)[C@@H](C)[C@H](OC(C)=O)[C@H](C)[C@@H](O)/C=C/O[C@](C)(O2)[C@H]3O; InChIKey XRZKBLLCEUMKDV-MIWIPQMRSA-N; MetaCyc CPD-21889; reaction: 4 O2 + 11 H+ + 10 Reduced-ferredoxins + 25-acetylchaxamycin C <=> 6 H2O + CO2 + 10 Oxidized-ferredoxins + chaxamycin D (rxn60537)
cholesteryl-6-O-tetradecanoyl-alpha-D-glucoside (cpd45761): formula C47H82O7, charge 0, mass 759.161; SMILES CCCCCCCCCCCCCC(=O)OC[C@H]1O[C@H](O[C@H]2CC[C@@]3(C)C(=CC[C@H]4[C@@H]5CC[C@H]([C@H](C)CCCC(C)C)[C@@]5(C)CC[C@@H]43)C2)[C@H](O)[C@@H](O)[C@@H]1O; InChIKey WGLLNBXQHLWMOQ-HJUIBCSUSA-N; MetaCyc CPD-24829
cholesteryl-6-O-phosphatidyl-alpha-D-glucoside (cpd45762): formula C38H60O13PR2, charge -1; SMILES *C(=O)OC[C@H](COP(=O)([O-])OC[C@H]1O[C@H](O[C@H]2CC[C@@]3(C)C(=CC[C@H]4[C@@H]5CC[C@H]([C@H](C)CCCC(C)C)[C@@]5(C)CC[C@@H]43)C2)[C@H](O)[C@@H](O)[C@@H]1O)OC(*)=O; MetaCyc CPD-24830
N-(4-aminobutyl)-2-chloro-ethanimidamide (cpd45764): formula C5H14ClN3, charge 2, mass 151.639; SMILES [NH2+]=C(Cl)NCCCC[NH3+]; InChIKey UVUHNGZPIQBVSD-UHFFFAOYSA-P; synonyms ABCA; MetaCyc CPD2DNV-43
taurohyodeoxycholate (cpd45765): formula C26H44NO6S, charge -1, mass 498.697; SMILES C[C@H](CCC(=O)NCCS(=O)(=O)[O-])[C@H]1CC[C@H]2[C@@H]3C[C@H](O)[C@@H]4C[C@H](O)CC[C@]4(C)[C@H]3CC[C@]12C; InChIKey HMXPOCDLAFAFNT-BHYUGXBJSA-M; synonyms hyodeoxycholyltaurine; tauro-6alpha-hydroxylithocholate; MetaCyc CPD-25837
3beta-hydroxy-5-cholenate (cpd45766): formula C24H37O3, charge -1, mass 373.554; SMILES C[C@H](CCC(=O)[O-])[C@H]1CC[C@H]2[C@@H]3CC=C4C[C@@H](O)CC[C@]4(C)[C@H]3CC[C@]12C; InChIKey HIAJCGFYHIANNA-QIZZZRFXSA-M; synonyms 3beta-hydroxy-5-cholenoic acid; 3beta-hydroxy-chol-5-en-24-oate; 3beta-hydroxy-chol-5-en-24-oic acid; 3beta-hydroxy-delta5-cholenate; 3beta-hydroxychol-5-en-24-ate; MetaCyc CPD-21810
N-(4-aminobutyl)-2-fluoro-ethanimidamide (cpd45767): formula C5H13FN3, charge 1, mass 135.184; SMILES N=C(F)NCCCC[NH3+]; InChIKey JWVRFTMTEFDMHV-UHFFFAOYSA-O; synonyms ABFA; MetaCyc CPD2DNV-42
naphthomycin M (cpd45768): formula C42H47NO11S, charge -2, mass 774.901; SMILES C/C1=C/C=C\C=C\[C@H](C)[C@@H](O)CC(=O)/C(C)=C/C[C@H](O)/C=C/[C@H](C)[C@H](O)[C@@H](C)/C=C(\C)C(=O)c2c([O-])c(C)cc3c2C(=O)C(SCC(=O)[O-])=C(NC1=O)C3=O; InChIKey ABYOOPVZTWKBKI-ZLQLBYQISA-L; MetaCyc CPD-21948
glycohyodeoxycholate (cpd45769): formula C26H42NO5, charge -1, mass 448.621; SMILES C[C@H](CCC(=O)NCC(=O)[O-])[C@H]1CC[C@H]2[C@@H]3C[C@H](O)[C@@H]4C[C@H](O)CC[C@]4(C)[C@H]3CC[C@]12C; InChIKey SPOIYSFQOFYOFZ-BRDORRHWSA-M; synonyms 2-[[(4R)-4-[(3R,5R,6S,8S,9S,10R,13R,14S,17R)-3,6-dihydroxy-10,13-dimethyl-2,3,4,5,6,7,8,9,11,12,14,15,16,17-tetradecahydro-1H-cyclopenta[a]phenanthren-17-yl]pentanoyl]amino]acetic acid; glycohyodeoxycholic acid; MetaCyc CPD-25829
naphthomycin J (cpd45772): formula C44H53N2O10, charge -1, mass 770.918; SMILES CC(=O)NCCC1=C2NC(=O)/C(C)=C\C=C/C=C/[C@H](C)[C@@H](O)CC(=O)/C(C)=C/C[C@H](O)/C=C/[C@H](C)[C@H](O)[C@@H](C)/C=C(\C)C(=O)c3c([O-])c(C)cc(c3C1=O)C2=O; InChIKey CHIKDPVEPHBPNF-ZCPMADPISA-M; MetaCyc CPD-21945
naphthomycin B (cpd45773): formula C39H43ClNO10, charge -1, mass 722.23; SMILES C/C1=C\C[C@@H](O)/C=C/[C@H](C)[C@H](O)[C@@H](C)/C=C(\C)C(=O)c2c([O-])c(C)c(O)c3c2C(=O)C(Cl)=C(NC(=O)/C=C\C=C\C=C/[C@H](C)[C@@H](O)CC1=O)C3=O; InChIKey GECNGYXICRFQIS-VFKWKFDASA-M; MetaCyc CPD-21932
2-demethylnaphthomycin F (cpd45775): formula C45H53N2O12, charge -1, mass 814.928; SMILES COC(=O)[C@H](CC1=C2NC(=O)/C=C\C=C/C=C/[C@H](C)[C@@H](O)CC(=O)/C(C)=C/C[C@H](O)/C=C/[C@H](C)[C@H](O)[C@@H](C)/C=C(\C)C(=O)c3c([O-])c(C)cc(c3C1=O)C2=O)NC(C)=O; InChIKey BXEIHCOVVQKNLH-SDYWITDGSA-M; MetaCyc CPD-21929
26-nor-28-homocastasterone (cpd45776): formula C28H48O5, charge 0, mass 464.684; SMILES CCC(CC)[C@@H](O)[C@H](O)[C@@H](C)[C@H]1CC[C@H]2[C@@H]3CC(=O)[C@H]4C[C@H](O)[C@H](O)C[C@]4(C)[C@H]3CC[C@]12C; InChIKey YXZOVNIPCGEOTI-SCUJYUABSA-N; synonyms 26-nor-28-homoCS; MetaCyc CPD-25294
naphthomycin F (cpd45777): formula C46H55N2O12, charge -1, mass 828.955; SMILES COC(=O)C(CC1=C2NC(=O)/C(C)=C\C=C/C=C/[C@H](C)[C@@H](O)CC(=O)/C(C)=C/C[C@H](O)/C=C/[C@H](C)[C@H](O)[C@@H](C)/C=C(\C)C(=O)c3c([O-])c(C)cc(c3C1=O)C2=O)NC(C)=O; InChIKey DBUUKQFIQPYKHQ-YMXWPPIMSA-M; MetaCyc CPD-21926
26-nor-28-homotyphasterol (cpd45778): formula C28H48O4, charge 0, mass 448.685; SMILES CCC(CC)[C@@H](O)[C@H](O)[C@@H](C)[C@H]1CC[C@H]2[C@@H]3CC(=O)[C@H]4C[C@H](O)CC[C@]4(C)[C@H]3CC[C@]12C; InChIKey BSJQAAIADOLSCP-MHPGIXDRSA-N; synonyms 26-nor-28-homoTY; MetaCyc CPD-25292
28-homotyphasterol (cpd45779): formula C29H50O4, charge 0, mass 462.712; SMILES CC[C@@H](C(C)C)[C@@H](O)[C@H](O)[C@@H](C)[C@H]1CC[C@H]2[C@@H]3CC(=O)[C@H]4C[C@H](O)CC[C@]4(C)[C@H]3CC[C@]12C; InChIKey DYENWMUXSKPFLC-CRZFLPRVSA-N; synonyms 28-homoTY; MetaCyc CPD-25293
demethylnaphthomycin J (cpd45781): formula C43H51N2O10, charge -1, mass 756.891; SMILES CC(=O)NCCC1=C2NC(=O)/C=C\C=C/C=C/[C@H](C)[C@@H](O)CC(=O)/C(C)=C/C[C@H](O)/C=C/[C@H](C)[C@H](O)[C@@H](C)/C=C(\C)C(=O)c3c([O-])c(C)cc(c3C1=O)C2=O; InChIKey XACZBMXLGMJGCG-ZXPHLAJLSA-M; MetaCyc CPD-21946
chondrillasterol (cpd45782): formula C29H48O, charge 0, mass 412.698; SMILES CC[C@@H](/C=C/[C@@H](C)[C@H]1CC[C@H]2C3=CC[C@H]4C[C@@H](O)CC[C@]4(C)[C@H]3CC[C@]12C)C(C)C; InChIKey JZVFJDZBLUFKCA-INYURWPISA-N; synonyms (3beta,5alpha,20R,22E,24R)-stigmasta-7,22-dien-3-ol; poriferasta-7,22E-dien-3beta-ol; MetaCyc CPD-24182
actamycin (cpd45783): formula C39H44NO11, charge -1, mass 703.785; SMILES C/C1=C\C[C@@H](O)/C=C/[C@H](C)[C@H](O)[C@@H](C)/C=C(\C)C(=O)c2c(O)c(C)c(O)c3c2C(=O)C([O-])=C(NC(=O)/C=C\C=C\C=C/[C@H](C)[C@@H](O)CC1=O)C3=O; InChIKey PPMONBLOIUELRU-PFEGTFBZSA-M; MetaCyc CPD-21933
naphthoquinomycin A (cpd45785): formula C40H46NO10, charge -1, mass 701.812; SMILES COC1=C2NC(=O)/C=C\C=C/C=C/[C@H](C)[C@@H](O)CC(=O)/C(C)=C/C[C@H](O)/C=C/[C@H](C)[C@H](O)[C@@H](C)/C=C(\C)C(=O)c3c([O-])c(C)cc(c3C1=O)C2=O; InChIKey LTHCNGAEDWPRCS-WSZSHKSRSA-M; MetaCyc CPD-21930
22-dehydrocholesterol (cpd45786): formula C27H44O, charge 0, mass 384.644; SMILES CC(C)C/C=C/[C@@H](C)[C@H]1CC[C@H]2[C@@H]3CC=C4C[C@@H](O)CC[C@]4(C)[C@H]3CC[C@]12C; InChIKey UPGTYLFCVNHBTN-OFAYOZIESA-N; MetaCyc CPD-23705
naphthomycin I (cpd45787): formula C45H52N2O12, charge -2, mass 813.92; SMILES CC(=O)N[C@@H](CC1=C2NC(=O)/C(C)=C\C=C/C=C/[C@H](C)[C@@H](O)CC(=O)/C(C)=C/C[C@H](O)/C=C/[C@H](C)[C@H](O)[C@@H](C)/C=C(\C)C(=O)c3c([O-])c(C)cc(c3C1=O)C2=O)C(=O)[O-]; InChIKey MIBDVEGTNAHMJJ-CDFLJSJASA-L; MetaCyc CPD-21927
24-ethylcoprostanol (cpd45788): formula C29H52O, charge 0, mass 416.729; SMILES CCC(CC[C@@H](C)[C@H]1CC[C@H]2[C@@H]3CC[C@@H]4C[C@@H](O)CC[C@]4(C)[C@H]3CC[C@]12C)C(C)C; InChIKey LGJMUZUPVCAVPU-OKGOGUTDSA-N; synonyms (3beta,5beta,24xi)-stigmastan-3-ol; 24-ethyl-5beta-cholestan-3beta-ol; MetaCyc CPD-25525
N,O-bisacetyl-L-serine (cpd45790): formula C7H10NO5, charge -1, mass 188.16; SMILES CC(=O)N[C@@H](COC(C)=O)C(=O)[O-]; InChIKey PTARIFVUPQMDHN-LURJTMIESA-M; synonyms N,O-diacetyl-L-serine; MetaCyc CPD-22303; reaction: Acetyl-CoA + O-Acetyl-L-serine <=> CoA + H+ + N,O-bisacetyl-L-serine (rxn59553)
naphthomycin D (cpd45791): formula C39H43NO10, charge -2, mass 687.785; SMILES C/C1=C\C[C@H](O)/C=C/[C@H](C)[C@H](O)[C@@H](C)/C=C(\C)C(=O)c2c([O-])c(C)cc3c2C(=O)C([O-])=C(NC(=O)/C=C\C=C/C=C/[C@H](C)[C@@H](O)CC1=O)C3=O; InChIKey ODRXJBTZWPWLEA-LJEDEYOISA-L; MetaCyc CPD-21924
naphthomycin L (cpd45792): formula C40H47N2O9, charge -1, mass 700.827; SMILES C/C1=C/C=C\C=C\[C@H](C)[C@@H](O)CC(=O)/C(C)=C/C[C@H](O)/C=C/[C@H](C)[C@H](O)[C@@H](C)/C=C(\C)C(=O)c2c([O-])c(C)cc3c2C(=O)C(N)=C(NC1=O)C3=O; InChIKey JUWFHSXVGJIUPA-UMKVKWLOSA-M; MetaCyc CPD-21947
26-nor-28-homoteasterone (cpd45793): formula C28H48O4, charge 0, mass 448.685; SMILES CCC(CC)[C@@H](O)[C@H](O)[C@@H](C)[C@H]1CC[C@H]2[C@@H]3CC(=O)[C@H]4C[C@@H](O)CC[C@]4(C)[C@H]3CC[C@]12C; InChIKey BSJQAAIADOLSCP-SITRWYNFSA-N; synonyms 26-nor-28-homoTE; MetaCyc CPD-25291
naphthomycin A (cpd45795): formula C40H45ClNO9, charge -1, mass 720.258; SMILES C/C1=C/C=C\C=C\[C@H](C)[C@@H](O)CC(=O)/C(C)=C/C[C@H](O)/C=C/[C@H](C)[C@H](O)[C@@H](C)/C=C(\C)C(=O)c2c([O-])c(C)cc3c2C(=O)C(Cl)=C(NC1=O)C3=O; InChIKey AXEGRHYJHHPVDH-UMKVKWLOSA-M; MetaCyc CPD-21917; reaction: O2 + H+ + Cl- + FADH2 + naphthomycin E => 2 H2O + FAD + naphthomycin A (rxn57276)
dictyosterol (cpd45796): formula C29H50O, charge 0, mass 414.713; SMILES CC[C@H](/C=C/[C@@H](C)[C@H]1CC[C@H]2[C@@H]3CC[C@H]4C[C@@H](O)CC[C@]4(C)[C@H]3CC[C@]12C)C(C)C; InChIKey CSVWWLUMXNHWSU-OYQPQXIVSA-N; synonyms (22E)-5alpha-stigmast-22-ene-3beta-ol; MetaCyc CPD-24190
naphthomycin C (cpd45797): formula C39H44NO10, charge -1, mass 687.785; SMILES C/C1=C\C[C@@H](O)/C=C/[C@H](C)[C@H](O)[C@@H](C)/C=C(\C)C(=O)c2c([O-])c(C)c(O)c3c2C(=O)C=C(NC(=O)/C=C\C=C\C=C/[C@H](C)[C@@H](O)CC1=O)C3=O; InChIKey OSDVWBPBFZCVLQ-BOMJGPDKSA-M; MetaCyc CPD-21934
naphthoquinomycin B (cpd45799): formula C40H46NO9S, charge -1, mass 717.873; SMILES CSC1=C2NC(=O)/C=C\C=C/C=C/[C@H](C)[C@@H](O)CC(=O)/C(C)=C/C[C@H](O)/C=C/[C@H](C)[C@H](O)[C@@H](C)/C=C(\C)C(=O)c3c([O-])c(C)cc(c3C1=O)C2=O; InChIKey POAHCCMNKFMDNG-WSZSHKSRSA-M; MetaCyc CPD-21931
demethylnaphthomycin I (cpd45800): formula C44H50N2O12, charge -2, mass 799.893; SMILES CC(=O)N[C@@H](CC1=C2NC(=O)/C=C\C=C/C=C/[C@H](C)[C@@H](O)CC(=O)/C(C)=C/C[C@H](O)/C=C/[C@H](C)[C@H](O)[C@@H](C)/C=C(\C)C(=O)c3c([O-])c(C)cc(c3C1=O)C2=O)C(=O)[O-]; InChIKey REJCNFALXGOYCP-LPRQVHFZSA-L; MetaCyc CPD-21928
24-delta22-ethylcoprostanol (cpd45801): formula C29H50O, charge 0, mass 414.713; SMILES CCC(/C=C/[C@@H](C)[C@H]1CC[C@H]2[C@@H]3CC[C@@H]4C[C@@H](O)CC[C@]4(C)[C@H]3CC[C@]12C)C(C)C; InChIKey CSVWWLUMXNHWSU-DYUUPWPRSA-N; MetaCyc CPD-25527
naphthomycin H (cpd45802): formula C39H43ClNO9, charge -1, mass 706.231; SMILES C/C1=C\C[C@H](O)/C=C/[C@H](C)[C@H](O)[C@@H](C)/C=C(\C)C(=O)c2c([O-])c(C)cc3c2C(=O)C(Cl)=C(NC(=O)/C=C\C=C/C=C/[C@H](C)[C@@H](O)CC1=O)C3=O; InChIKey PGLCKEFYXCGUGA-HVALYDBYSA-M; MetaCyc CPD-21925
6-oxocholestanol (cpd45803): formula C27H46O2, charge 0, mass 402.659; SMILES CC(C)CCC[C@@H](C)[C@H]1CC[C@H]2[C@@H]3CC(=O)[C@H]4C[C@@H](O)CC[C@]4(C)[C@H]3CC[C@]12C; InChIKey JQMQKOQOLPGBBE-ZNCJEFCDSA-N; synonyms (3S,5S,10R,13R,17R)-3-hydroxy-10,13-dimethyl-17-[(2R)-6-methylheptan-2-yl]-1,2,3,4,5,7,8,9,11,12,14,15,16,17-tetradecahydrocyclopenta[a]phenanthren-6-one; MetaCyc CPD-25302; reaction: O2 + Reduced flavin + 6-oxocholestanol <=> H2O + H+ + Flavin + 28-norcathasterone (rxn60416)
4-methylcholesta-8(14)-en-3-ol (cpd45804): formula C28H48O, charge 0, mass 400.687; SMILES CC(C)CCC[C@@H](C)[C@H]1CCC2=C3CC[C@H]4[C@H](C)[C@@H](O)CC[C@]4(C)C3CC[C@@]21C; InChIKey UIPYFONRKZTOIY-RZKPHVKASA-N; MetaCyc CPD-21732; reaction: 4alpha-methyl-cholesta-8-enol <=> 4-methylcholesta-8(14)-en-3-ol (rxn57326)
bryostatin 16 (cpd45805): formula C42H62O14, charge 0, mass 790.943; SMILES COC(=O)/C=C1/C[C@H]2C[C@]3(O)O[C@H](C[C@@H](O)CC(=O)O[C@@H]([C@@H](C)O)C[C@@H]4C/C(=C\C(=O)OC)C=C(O4)C(C)(C)/C=C/[C@@H](C1)O2)C[C@H](OC(=O)C(C)(C)C)C3(C)C; InChIKey QMDQQCXRPALIRV-KPIQITSKSA-N; MetaCyc CPD-22177